a) Digrammatic representation of follicle growth from the non-proliferating pool of primordial follicles
Ovarian Follicle Culture: Advances and Challenges for Human and Non-human Primates. Evelyn E Telfer, et al. Fertil Steril. ;99(6):1523-1533. PMC3929501, Figure 1

a) Digrammatic representation of follicle growth from the non-proliferating pool of primordial follicles. Primordial follicles are continuously activated into the growing population where they become primary follicles consisting of an oocye arrested at the dictyate stage of prophaseI of meiosis (yellow) surrounded by granulosa cells (green). Primary follicles undergo oocyte growth and granulosa cell proliferation and differentiation (purple) when they form an antral cavity. Antral follicles continue to grow and granulosa cells differentiate into two sub-populations of cells 1) cumulus surrounding the oocyte (blue) and 2) mural lining the wall of the follicle (orange). Exact timings for this developmental sequence to occur in humans are not known but estimations suggest several months, however, it is not known whether the growth profile is continuous or whether there are “resting” phases through follicle development.b) Simplified version of the PI3K pathwayThe factors initiating this process are largely unknown but a body of evidence is emerging to show that the phosphatidylinositol-3’-kinase (PI3K-AKT) signalling pathway is a major regulator of early follicle/oocyte development and that components of this pathway are involved in controlling the rate of activation from the non-growing population of follicles. The phosphatase PTEN converts PIP3 to PIP2, which negatively regulates PI3K activity. Signaling mediated by PI3Ks converge at PDK1. PDK1 phosphorylates Akt and activates it. Akt can phosphorylate and inactivate tuberous sclerosis complex 2 (TSC2, or tuberin), which leads to the activation of mTOR complex (mTORC1). mTORC1 can phosphorylate (activate) S6K1. S6K1 subsequently phosphorylates and activates rpS6, which enhances protein translation that is needed for cell growth. mTORC1 can be inhibited pharmacologically with Rapamycin and stimulated by leucine. The manipulation of this pathway could have important clinical applications in the field of fertility preservation.

Candidate Homo sapiens genes, from OCR of the figure and alias matching: PTEN, PDK1, TSC2, TSC1, RPS6
